Curated chemical-gene interactions, Comparative Toxicogenomics Database
Organism: Rattus norvegicus

The compound results in increased expression of protein:
- Cyp1a1, Cyp3a23-3a1 (PMID 8812189)

Effects on cell and tissue processes:
- the compound results in decreased positive regulation of organ growth, in Testis (PMID 25266294)
- the compound results in decreased spermatid development, in Epididymis (PMID 25266294)
- the compound results in decreased spermatogenesis, in Testis (PMID 25266294)
- the compound results in decreased urate metabolic process, in Serum (PMID 25266294)
- [the compound results in decreased urate metabolic process] which results in increased abundance of Urea, in Serum (PMID 25266294)

Compound: Diflubenzuron (MeSH D004132)
